# 8-oxo-dGTP diphosphatase
KEGG ortholog K03574
Symbol: mutT, NUDT15, MTH2
EC: 3.6.1.55

Diseases
Poor metabolism of thiopurines (H00964)

Functional classification
KEGG Orthology (KO) > Brite Hierarchies > Protein families: genetic information processing > DNA repair and recombination proteins
Enzymes > 3. Hydrolases > 3.6  Acting on acid anhydrides > 3.6.1  In phosphorus-containing anhydrides > 3.6.1.55  8-oxo-dGTP diphosphatase
DNA repair and recombination proteins > Eukaryotic type > Other factors with a suspected DNA repair function > Modulation of nucleotide pools
DNA repair and recombination proteins > Prokaryotic type > Other factors with a suspected DNA repair function > Modulation of nucleotide pools

Genes in model organisms
Homo sapiens (human): NUDT15
Mus musculus (house mouse): Nudt15
Arabidopsis thaliana (thale cress): NUDX1
Escherichia coli K-12 MG1655: mutT
Bacillus subtilis subsp. subtilis 168: mutT, yjhB, ytkD, yvcI
Rattus norvegicus (rat): Nudt15
Danio rerio (zebrafish): nudt15
Mycobacterium tuberculosis H37Rv: mutT3, mutT2
Pseudomonas aeruginosa PAO1: PA2769, PA3180, PA3470, PA4400, PA4916
Synechocystis sp. PCC 6803: mutT, slr0920, slr1134

Cross-references
COG: COG0494 COG1051

References
Ito R et al. Multiple enzyme activities of Escherichia coli MutT protein for sanitization of DNA and RNA precursor pools. Biochemistry 44:6670-4 (2005) doi:10.1021/bi047550k
Yu Y et al. Proliferating cell nuclear antigen is protected from degradation by forming a complex with MutT Homolog2. J Biol Chem 284:19310-20 (2009) doi:10.1074/jbc.M109.015289
Ramirez MI et al. The ytkD (mutTA) gene of Bacillus subtilis encodes a functional antimutator 8-Oxo-(dGTP/GTP)ase and is under dual control of sigma A and sigma F RNA polymerases. J Bacteriol 186:1050-9 (2004) doi:10.1128/JB.186.4.1050-1059.2004
Xu W et al. Gene ytkD of Bacillus subtilis encodes an atypical nucleoside triphosphatase member of the Nudix hydrolase superfamily. J Bacteriol 186:8380-4 (2004) doi:10.1128/JB.186.24.8380-8384.2004
